A compound

## Properties
- Formula: C10H13N4O8P(C5H8O6PR)n(C5H8O6PR)n

## Reactions
- tRNA(Ala) adenine + H2O <=> this compound + Ammonia (R10231, EC 3.5.4.34)

The compound described above: tRNA(Ala) hypoxanthine
KEGG compound C20458
Also called: Hypoxanthine in tRNA(Ala)

## Cross-references
- PubChem: 163312195
